4,7-dihydroxy-2-methyl-5-oxocyclohepta-1,3,6-triene-1-carbaldehyde (cpd33477) in ModelSEED biochemistry

formula C9H7O4, charge -1, mass 180.16; SMILES Cc1cc(=O)c([O-])cc(O)c1C=O; InChIKey KBVWPCXFPMMRFY-UHFFFAOYSA-M

Synonyms: stipitaldehyde

MetaCyc CPD-18148

Formed in:
- O2 + 2-Oxoglutarate + (2R,6Z)-2-hydroxy-6-(hydroxymethylidene)-2,5-dimethylcyclohex-4-ene-1,3-dione => H2O + CO2 + Succinate + H+ + 4,7-dihydroxy-2-methyl-5-oxocyclohepta-1,3,6-triene-1-carbaldehyde (rxn42631)
Consumed in:
- O2 + Reduced flavin + 4,7-dihydroxy-2-methyl-5-oxocyclohepta-1,3,6-triene-1-carbaldehyde <=> H2O + Flavin + 1,6,8-trihydroxy-1H,3H-cyclohepta[c]furan-5-one (rxn46525)